Phosphorylated APC/C (phosphorylated anaphase promoting complex (APC/C) [nucleoplasm])
Signalling relations curated in SPIKE. Organism: Homo sapiens.

Complex with members: UBE2E1, UBE2D1, UBE2C, APC/C
Member of: APC/C-FZR1 (complex); MCC:APC/C complex (complex); Cdc20:Phospho-APC/C (complex)